Ortholog: translocation and assembly module TamA
KEGG ortholog K07278
Symbol: tamA

## Functional classification
* KEGG Orthology (KO) > Brite Hierarchies > Protein families: signaling and cellular processes > Transporters
* Transporters > Other transporters > Pores ion channels

## Genes in model organisms
* Escherichia coli K-12 MG1655: tamA
* Pseudomonas aeruginosa PAO1: PA2543

## Cross-references
* COG: COG0729
* TC: 1.B.33.2.4

## References
* Selkrig J et al. Discovery of an archetypal protein transport system in bacterial outer membranes. Nat Struct Mol Biol 19:506-10, S1 (2012) doi:10.1038/nsmb.2261
